L-arginine biosynthesis in Zygosaccharomyces rouxii (Yeast) (Saccharomyces rouxii)

Class: Amino-acid biosynthesis

Sub-pathway: L-ornithine and N-acetyl-L-glutamate from L-glutamate and N(2)-acetyl-L-ornithine (cyclic)
Step 1 of 1: Arginine biosynthesis bifunctional protein ArgJ, mitochondrial, gene ZYRO0E01232g, UniProt C5E3Y4, EC 2.3.1.35, 2.3.1.1
  N(2)-acetyl-L-ornithine + L-glutamate = N-acetyl-L-glutamate + L-ornithine [RHEA:15349]
  L-glutamate + acetyl-CoA = N-acetyl-L-glutamate + CoA + H(+) [RHEA:24292]
  Location: Mitochondrion matrix
  Function: Catalyzes two activities which are involved in the cyclic version of arginine biosynthesis: the synthesis of acetylglutamate from glutamate and acetyl-CoA, and of ornithine by transacetylation between acetylornithine and glutamate.
  Evidence for the pathway: by sequence model

Sub-pathway: N(2)-acetyl-L-ornithine from L-glutamate
Step 1 of 4: Arginine biosynthesis bifunctional protein ArgJ, mitochondrial, gene ZYRO0E01232g, UniProt C5E3Y4, EC 2.3.1.35, 2.3.1.1
  N(2)-acetyl-L-ornithine + L-glutamate = N-acetyl-L-glutamate + L-ornithine [RHEA:15349]
  L-glutamate + acetyl-CoA = N-acetyl-L-glutamate + CoA + H(+) [RHEA:24292]
  Location: Mitochondrion matrix
  Function: Catalyzes two activities which are involved in the cyclic version of arginine biosynthesis: the synthesis of acetylglutamate from glutamate and acetyl-CoA, and of ornithine by transacetylation between acetylornithine and glutamate.
  Evidence for the pathway: by sequence model
